Pathway figure: G–Butyrobetaine is a pro-atherogenic intermediate in gut microbial metabolism of L-carnitine to TMAO
Paper: γ–Butyrobetaine is a pro-atherogenic intermediate in gut microbial metabolism of L-carnitine to TMAO. Robert A. Koeth, et al. Cell Metab. ;20(5):799-812. PMC4255476, F7

Caption: γBB is endogenously produced as part of the L-carnitine biosynthetic pathway from lysine, but can also be produced by the metabolism of L-carnitine by commensal gut microbes. L-carnitine and γBB both serve as sources of TMA production via gut microbes.
